TRPV1 (Homo sapiens): relations recorded in PhosphoSitePlus

TRPV1 has its phosphorylation controlled by PRKACA [PMID 18701070, 24920628, 31563651, 33027667]; PRKCA [PMID 18701070, 24920628, 31563651, 33027667]; PRKCB [PMID 24920628]; PRKCE [PMID 18701070, 24920628, 33027667]; SRC [PMID 16319926].